MNXR183099: reaction in the MetaNetX namespace

Reaction: (Glc)2(P)1 + ADP = ATP + D-cellobiose
Not balanced or not checked.

The same reaction in each source database:
- ModelSEED rxn39635: ATP + CELB = ADP + (Glc)2(P)1
